(Gal)4 (GalNAc)1 (Glc)1 (GlcNAc)4 (LFuc)2 (Cer)1
KEGG glycan G03997

Properties
Mass: 2119 (Cer)
Composition: (Gal)4 (GalNAc)1 (Glc)1 (GlcNAc)4 (LFuc)2 (Cer)1

Cross-references
CCSD
GlyTouCan: G10816XY
JCGGDB: JCGG-STR030512
